A drug

Properties:
* Formula: C33H62O6
* Exact mass: 554.4546
* Mol weight: 554.84

Efficacy:
* Peroxisome proliferator-activated receptor (PPAR) agonist

Targets:
* NR1C (PPAR)

Pathways of the targets:
* PPAR signaling pathway (hsa03320)

This drug is Trisdecanoin (JAN/INN).
KEGG drug D12614

Classification:
* Target-based classification of drugs > Nuclear receptors > Thyroid hormone like receptors > Peroxisome proliferator-activated receptor (PPAR) > NR1C (PPAR)

Cross-references:
* CAS: 621-71-6
* PubChem: 497621027
